Reaction: dolichyl phosphate + G00149 = dolichyl beta-D-mannosyl phosphate + G00148
Not balanced or not checked.

The same reaction in each source database:
- KEGG: Dolichyl phosphate D-mannose + G00148 <=> Dolichyl phosphate + G00149
- ModelSEED: Dolichyl phosphate D-mannose + G00148 = Dolichyl phosphate + G00149

Names: mannosyltransferase, putative; R_R05922_c
EC numbers: 2.4.1.-
Source identifiers: KEGG R05922, ModelSEED rxn31284
MetaNetX MNXR109946
